Organism: Drosophila willistoni (Fruit fly)

Member: Cytoplasmic tRNA 2-thiolation protein 2, gene GK18201, UniProt B4MYR2
  Location: Cytoplasm
  Function: Plays a central role in 2-thiolation of mcm(5)S(2)U at tRNA wobble positions of tRNA(Lys), tRNA(Glu) and tRNA(Gln). May act by forming a heterodimer with NCS6/CTU1 that ligates sulfur from thiocarboxylated URM1 onto the uridine of tRNAs at wobble position.
  Evidence for the pathway: by sequence model
Member: Cytoplasmic tRNA 2-thiolation protein 1, gene GK22963, UniProt B4NN33, EC 2.7.7.-
  Location: Cytoplasm
  Function: Plays a central role in 2-thiolation of mcm(5)S(2)U at tRNA wobble positions of tRNA(Lys), tRNA(Glu) and tRNA(Gln). Directly binds tRNAs and probably acts by catalyzing adenylation of tRNAs, an intermediate required for 2-thiolation. It is unclear whether it acts as a sulfurtransferase that transfers sulfur from thiocarboxylated URM1 onto the uridine of tRNAs at wobble position.
  Evidence for the pathway: by sequence model
Member: Adenylyltransferase and sulfurtransferase MOCS3, gene Uba4, UniProt B4N7R4, EC 2.7.7.80, 2.8.1.11
  [molybdopterin-synthase sulfur-carrier protein]-C-terminal Gly-Gly + ATP + H(+) = [molybdopterin-synthase sulfur-carrier protein]-C-terminal Gly-Gly-AMP + diphosphate [RHEA:43616]
  [molybdopterin-synthase sulfur-carrier protein]-C-terminal Gly-Gly-AMP + S-sulfanyl-L-cysteinyl-[cysteine desulfurase] + AH2 = [molybdopterin-synthase sulfur-carrier protein]-C-terminal-Gly-aminoethanethioate + L-cysteinyl-[cysteine desulfurase] + A + AMP + 2 H(+) [RHEA:48612]
  Cofactors: Zn(2+)
  Location: Cytoplasm, cytosol
  Function: Plays a central role in 2-thiolation of mcm(5)S(2)U at tRNA wobble positions of cytosolic tRNA(Lys), tRNA(Glu) and tRNA(Gln). Also essential during biosynthesis of the molybdenum cofactor. Acts by mediating the C-terminal thiocarboxylation of sulfur carriers URM1 and MOCS2A. Its N-terminus first activates URM1 and MOCS2A as acyl-adenylates (-COAMP), then the persulfide sulfur on the catalytic cysteine is transferred to URM1 and MOCS2A to form thiocarboxylation (-COSH) of their C-terminus. The reaction probably involves hydrogen sulfide that is generated from the persulfide intermediate and that acts as a nucleophile towards URM1 and MOCS2A. Subsequently, a transient disulfide bond is formed. Does not use thiosulfate as sulfur donor; NFS1 probably acting as a sulfur donor for thiocarboxylation reactions.
  Evidence for the pathway: by sequence model
Member: Ubiquitin-related modifier 1 homolog, gene Urm1, UniProt B4MLV0
  Location: Cytoplasm
  Function: Acts as a sulfur carrier required for 2-thiolation of mcm(5)S(2)U at tRNA wobble positions of cytosolic tRNA(Lys), tRNA(Glu) and tRNA(Gln). Serves as sulfur donor in tRNA 2-thiolation reaction by being thiocarboxylated (-COSH) at its C-terminus by MOCS3. The sulfur is then transferred to tRNA to form 2-thiolation of mcm(5)S(2)U. Also acts as a ubiquitin-like protein (UBL) that is covalently conjugated via an isopeptide bond to lysine residues of target proteins such as Prx2/Jafrac1, Ciao1, Eip71CD and GILT1. The thiocarboxylated form serves as substrate for conjugation and oxidative stress specifically induces the formation of UBL-protein conjugates.
  Evidence for the pathway: by sequence model

Pathway: 5-methoxycarbonylmethyl-2-thiouridine-tRNA biosynthesis (trna modification) in Drosophila willistoni (Fruit fly).
